Causal activity model. Organism: Saccharomyces cerevisiae S288C.

1. protein serine/threonine phosphatase activity, enabled by CPX-1197 [PMID 33317697]
   occurs in: mitochondrial outer membrane [PMID 33317697]
   part of: peptidyl-serine dephosphorylation (part of negative regulation of mitophagy (input PPG1); input ATG32) [PMID 33317697]
2. protein serine/threonine phosphatase activity, enabled by PPG1 [PMID 33317697]
   occurs in: mitochondrial outer membrane [PMID 33317697]
   part of: negative regulation of mitophagy (input CPX-1197) [PMID 33317697]

Gene products: ATG32, CPX-1197, PPG1

Model: enabled by CPX-1197 Scer